SET (SET nuclear oncogene)
Signalling relations curated in SPIKE. Organism: Homo sapiens.

Upstream: GZMA inhibits (-) SET by protein degradation [Ch?vez-Gal?n 2009, PMID 19254476]
Upstream: RAC1 activates (+) SET by physical interaction [ten Klooster 2007, PMID 17245428]
Downstream: SET inhibits (-) NME1 by physical interaction [Ch?vez-Gal?n 2009, PMID 19254476]
Interacts with: TBP [PMID 17318177]; RGS20 (IP) [PMID 17353931]; MPG (IP) [PMID 17353931]; HLA-B (IP) [PMID 17353931]; TRAF6 (IP) [PMID 17353931]; IKBKE (IP) [PMID 17353931]; PPP2R5A [PMID 17245428]; RRN3 [PMID 17318177]; NME2 (IP) [PMID 17353931]; UBTF [PMID 17318177]; CDH1 (Y2H) [PMID 17145710]; IKBKG (Y2H) [PMID 14743216, 17145710]; GZMA (IP) [PMID 16189514]; ARHGDIA [PMID 17245428]; BCAR3 (IP) [PMID 17353931]; SGO2 (Y2H) [PMID 17145710]; THAP7 (IP) [PMID 16189514]; RAC1 [PMID 17245428]; DGKE (IP) [PMID 17353931]; APEX1 (IP) [PMID 16189514]; YWHAZ [PMID 15161933]; PTMA (IP) [PMID 15556635, 16189514]; HMGB2 (IP) [PMID 16189514]; PRKAB1 (IP) [PMID 17353931]; CDK5R1 (IP) [PMID 16189514]
Interacts with: CDK5 (IP) [PMID 16189514]; TAF1C (IP) [PMID 17318177]; TAF1B (IP) [PMID 17318177]; TAF1A (IP) [PMID 16189514, 17318177]; CSNK2A1 [PMID 17309103]; NME1 (IP) [PMID 16189514]; CDKN1A (IP) [PMID 16189514]; ANP32A (IP) [PMID 16713569]